Src (src proto-oncogene, non-receptor tyrosine kinase)
Mus musculus, PhosphoSitePlus kinase-substrate dataset

Notation: residue and position, then seven residues on each side, with modifiable residues in lower case

Substrates (83):
- Aatk (apoptosis-associated tyrosine kinase): Y46 AQTGPDVyVLPLTEV (in vivo, human kinase); Y25 ENAEGDEyVADFSEQ (in vivo, human kinase)
- Adam12 (ADAM metallopeptidase domain 12): Y901 PRPSHNAyIK_____ (in vivo and in vitro, human kinase)
- Adam17 (a disintegrin and metallopeptidase domain 17): Y702 DKKLDKQyESLSLFH (in vivo, rat kinase)
- Akt1 (Akt serine/threonine kinase 1): Y315 tFCGtPEyLAPEVLE in Pkinase (in vivo and in vitro); Y326 EVLEDNDyGRAVDWW in Pkinase (in vivo and in vitro)
- Apba1 (amyloid beta precursor protein binding family A member 1): Y187 HRAEDEPyAEPyADY (in vitro, rat kinase); Y191 DEPyAEPyADYGGLQ (in vitro, rat kinase); Y202 GGLQEHVyEEIGDAP (in vivo and in vitro, rat kinase)
- App (amyloid beta precursor protein): Y653 VMLkkkQyTsIHHGV in APP_amyloid (in vitro, human kinase); Y687 NGyENPTykFFEQMQ in APP_amyloid (in vitro, human kinase); Y682 SkMQQNGyENPTykF in APP_amyloid (in vivo)
- Ar (androgen receptor): Y531 DHVLPIDyYFPPQKT (in vivo, human kinase)
- Arap3 (ArfGAP with RhoGAP domain, ankyrin repeat and PH domain 3): Y1399 DELEEPVyEEPVyEE (in vivo and in vitro, human kinase); Y1404 PVyEEPVyEEVGAFP (in vivo and in vitro, human kinase)
- Arhgap35 (Rho GTPase activating protein 35): Y1105 RNEEENIysVPHDST in RhoGAP_pG1_pG2 (in vitro, human kinase); Y1105 RNEEENIysVPHDST in RhoGAP_pG1_pG2 (in vivo, chicken kinase)
- Arhgef26 (Rho guanine nucleotide exchange factor 26): Y530 TFDPYVKyCTNEVYQ in RhoGEF (in vivo, human kinase)
- Arhgef7 (Rho guanine nucleotide exchange factor): Y755 DLsEDSEyDSIWTAH (in vivo)
- Asap1 (ArfGAP with SH3 domain, ankyrin repeat and PH domain1): Y308 PKEVGGLyVASRANS (in vivo)
- Bcar1 (breast cancer anti-estrogen resistance 1): Y668 EGGWMEDyDyVHLQG in CAS_C (in vitro)
- Cav1 (caveolin 1, caveolae protein): Y14 VDsEGHLytVPIREQ (in vivo, human kinase); Y14 VDsEGHLytVPIREQ (in vivo)
- Cbl (Cbl proto-oncogene): Y737 QQIDSCTyEAMYNIQ (in vivo, human kinase); Y780 sENEDDGyDVPKPPV (in vivo, human kinase)
- Cdh2 (cadherin 2): Y884 SSGGDQDyDYLNDWG in CADH_Y-type_LIR (in vitro); Y852 NDPTAPPyDSLLVFD in CADH_Y-type_LIR (in vitro)
- Cdh5 (cadherin 5): Y685 MDARPAVyTQVQkPP (in vivo); Y685 MDARPAVyTQVQkPP (in vivo and in vitro, human kinase)
- Cit (citron): Y1237 TERSDLEyQLENIQV (in vitro, human kinase); Y1246 LENIQVLySHEKVKM (in vitro, human kinase)
- Csf2rb (colony stimulating factor 2 receptor, beta, low-affinity (granulocyte-macrophage)): Y595 SFDFNGPyLGPPQSH (in vitro, human kinase)
- Ctnnb1 (catenin beta 1): Y654 RNEGVATyAAAVLFR (in vivo, human kinase); Y86 VADIDGQyAMTRAQR (in vitro); Y654 RNEGVATyAAAVLFR (in vitro)
- Ctnnd1 (catenin delta 1): Y228 yPGGsDNyGsLsRVT (in vivo and in vitro, human kinase); Y217 PDGYGRHyEDGyPGG (in vitro, human kinase); Y96 QDHNHLLystIPRMQ (in vitro, human kinase); Y228 yPGGsDNyGsLsRVT (in vivo and in vitro); Y302 DyGMMsDyGtARRtG (in vivo and in vitro); Y296 MGyDDLDyGMMsDyG (in vivo and in vitro); Y112 PGQIVETyTEEDPEG (in vivo and in vitro); Y280 HRFHPEPyGLEDDQR (in vivo and in vitro); Y291 DDQRsMGyDDLDyGM (in vivo and in vitro); Y96 QDHNHLLystIPRMQ (in vivo and in vitro); Y257 APsRQDVyGPQPQVR (in vivo and in vitro)
- Ctnnd2 (catenin delta 2): Y1073 ERDRQRPySSSRtPs (in vivo, human kinase); Y1112 LKERKTDyEsAGNNA (in vivo, human kinase); Y1176 QEPSRkDyETyQPFP (in vivo, human kinase)
- Cttn (cortactin): Y421 RPPssPIyEDAAPFK (in vivo and in vitro, human kinase); Y482 yQAEDDTyDGYESDL (in vivo and in vitro, human kinase); Y466 TyTSEPVyETTEAPG (in vivo and in vitro, human kinase); Y421 RPPssPIyEDAAPFK (in vivo and in vitro); Y482 yQAEDDTyDGYESDL (in vivo); Y475 TTEAPGHyQAEDDTy (in vivo); Y466 TyTSEPVyETTEAPG (in vivo and in vitro)
- Dab1 (disabled 1): Y232 SQKKEGVyDVPKSQP (in vivo and in vitro, human kinase); Y198 EDVEDPVyQyIVFEA (in vivo and in vitro, human kinase); Y220 PETEENIyQVPTSQK (in vivo and in vitro, human kinase); Y220 PETEENIyQVPTSQK (in vivo)
- Dag1 (dystroglycan 1): Y890 PyRsPPPyVPP____ in DAG1 (in vivo, human kinase); Y890 PyRsPPPyVPP____ in DAG1 (in vivo)
- Dlc1 (deleted in liver cancer 1): Y702 SAEDNVNyEGQSAYD in RhoGAP (in vivo and in vitro, human kinase); Y452 NVPGSILySSSGELA (in vivo and in vitro, human kinase)
- Dnajb4 (DnaJ heat shock protein family (Hsp40) member B4): Y172 KVSLEEIySGCTKRM in DnaJ_C (in vivo)
- Dok1 (docking protein 1): Y146 EMLENSLySPTWEGS (in vitro, human kinase)
- Efnb1 (ephrin B1): Y328 GDyGHPVyIVQEMPP (in vivo); Y323 yEkVsGDyGHPVyIV (in vivo)
- Egfr (epidermal growth factor receptor): Y871 LGAEEkEyHAEGGkV in PK_Tyr_Ser-Thr (in vivo); Y871 LGAEEkEyHAEGGkV in PK_Tyr_Ser-Thr (in vivo, rat kinase)
- Emd (emerin): Y75 AAVDSDMyDLPKkED (in vivo); Y96 kDYNDDyyEESYLTT (in vivo)
- Ezh2 (enhancer of zeste 2 polycomb repressive complex 2 subunit): Y696 HSVNPNCyAKVMMVN in SET (in vivo)
- Gabrg2 (gamma-aminobutyric acid type A receptor, subunit gamma 2): Y413 ERDEEyGyECLDGKD in Neur_chan_memb (in vitro, human kinase); Y411 LQERDEEyGyECLDG in Neur_chan_memb (in vitro, human kinase)
- Grb2 (growth factor receptor bound protein 2): Y160 QMPQQPTyVQALFDF (in vitro, human kinase)
- Grin2b (glutamate receptor, ionotropic, NMDA2B (epsilon 2)): Y1472 GSSNGHVyEKLSSIE in NMDAR2_C (in vivo)
- Hcn2 (hyperpolarization-activated, cyclic nucleotide-gated K+ 2): Y476 FRQkIHDyYEHRYQG (in vivo, human kinase)
- Icam1 (intercellular adhesion molecule 1): Y518 RQRKIRIyKLQkAQE (in vivo, human kinase)
- Igf1r (insulin-like growth factor I receptor): Y974 RLGNGVLyASVNPEy (in vivo and in vitro); Y981 yASVNPEyFSAADVY (in vivo and in vitro); Y1167 RDIyEtDyyRKGGkG in PK_Tyr_Ser-Thr (in vitro); Y1163 FGMTRDIyEtDyyRK in PK_Tyr_Ser-Thr (in vivo and in vitro); Y1352 sFDERQPyAHMNGGR (in vivo and in vitro); Y1168 DIyEtDyyRKGGkGL in PK_Tyr_Ser-Thr (in vivo and in vitro)
- Kcnj3 (potassium inwardly-rectifying channel, subfamily J, member 3): Y12 RRKFGDDyQVVTTSS (in vivo)
- Khdrbs3 (KH domain containing, RNA binding, signal transduction associated 3): S15 ELMAEKDsLDPSFTH in Qua1 (in vivo)
- Mapk8ip3 (mitogen-activated protein kinase 8 interacting protein 3): Y569 YPSVNIHyKSPTAAG (in vivo, chicken kinase); Y663 KNVPVPVyCRPLVEK (in vivo, chicken kinase); Y616 REQKREQyRQVREHV (in vivo, chicken kinase)
- Mtss1 (MTSS I-BAR domain containing 1): Y397 HLPDYAHyyTIGPGM (in vivo and in vitro); Y398 LPDYAHyyTIGPGMF (in vivo and in vitro)
- Myd88 (myeloid differentiation primary response gene 88): Y58 AEEMGFEyLEIRELE in Death (in vivo, human kinase)
- Nectin2 (nectin cell adhesion molecule 2): Y505 LDKINPIyDALSYPS (in vitro)
- Ngef (neuronal guanine nucleotide exchange factor): Y177 IEQIGLLyQEyRDKS (in vitro, human kinase); Y177 IEQIGLLyQEyRDKS (in vivo)
- Nos2 (nitric oxide synthase 2, inducible): Y1049 LPGKPKVyVQDILQK in NAD_binding_1 (in vivo, human kinase)
- Oprm1 (opioid receptor, mu 1): Y336 SCLNPVLyAFLDENF in 7tm_1 (in vivo, human kinase); Y336 SCLNPVLyAFLDENF in 7tm_1 (in vivo)
- Pag1 (phosphoprotein associated with glycosphingolipid microdomains 1): Y314 EEEISAMySSVNKPG in PAG (in vivo, rat kinase)
- Pip5k1c (phosphatidylinositol-4-phosphate 5-kinase, type 1 gamma): Y644 TDERSWVysPLHYSA (in vivo and in vitro, human kinase)
- Plcg1 (phospholipase C, gamma 1): Y783 EGRNPGFyVEANPMP (in vivo)
- Plekhf1 (pleckstrin homology and FYVE domain containing 1): Y208 LRVCSLCyRELAAQK in FYVE (in vitro, human kinase); Y268 WPTQVEFyASGVSWS (in vitro, human kinase); Y208 LRVCSLCyRELAAQK in FYVE (in vivo); Y268 WPTQVEFyASGVSWS (in vivo)
- Plk1 (polo like kinase 1): Y445 DSTRLILyNDGDSLQ in POLO_box (in vivo, human kinase); Y166 QIVLGCQyLHRNQVI in Pkinase (in vivo, human kinase)
- Pparg (peroxisome proliferator activated receptor gamma): Y78 SSISAPHyEDIPFTR in PPARgamma_N (in vivo and in vitro, human kinase)
- Prdx1 (peroxiredoxin 1): Y194 DVnkSkEyFsKQK__ in 1-cysPrx_C (in vivo)
- Prkcd (protein kinase C, delta): Y187 WGLNkQGyKCRQCNA in C1_1 (in vivo); Y332 ILDNNGTyGKIWEGS (in vivo and in vitro); Y311 TTEsVGIyQGFEKKP (in vivo and in vitro); Y155 IKQAKIHyIKNHEFI (in vivo)
- Psmc1 (protease (prosome, macropain) 26S subunit, ATPase 1): Y439 EGtPEGLyL______ (in vitro); Y439 EGtPEGLyL______ (in vivo, human kinase)
- Ptk2 (PTK2 protein tyrosine kinase 2): Y407 IIDEEDtytMPSTRD (in vitro, human kinase); Y576 RyMEDstyyKASKGK in PK_Tyr_Ser-Thr (in vitro, human kinase); Y577 yMEDstyyKASKGKL in PK_Tyr_Ser-Thr (in vitro, human kinase); Y925 DRSNDKVyENVTGLV in Focal_AT (in vivo and in vitro, human kinase); Y861 PTGNQHIyQPVGKPD (in vitro, human kinase); Y407 IIDEEDtytMPSTRD (in vivo); Y576 RyMEDstyyKASKGK in PK_Tyr_Ser-Thr (in vivo); Y397 sVsEtDDyAEIIDEE (in vivo); Y577 yMEDstyyKASKGKL in PK_Tyr_Ser-Thr (in vivo)
- Ptk2b (PTK2 protein tyrosine kinase 2 beta): Y402 CSIESDIyAEIPDET (in vivo, human kinase); Y881 DRTDDLVyHNVMTLV in Focal_AT (in vivo); Y402 CSIESDIyAEIPDET (in vivo); Y580 yIEDEDyyKASVTRL in PK_Tyr_Ser-Thr (in vivo)
- Ptpra (protein tyrosine phosphatase receptor type A): Y825 YIDAFsDyANFK___ (in vivo and in vitro)
- Pxn (paxillin): Y118 AGEEEHVysFPNKQk in Paxillin (in vivo); Y31 FLsEEPPysyPTGNH (in vivo)
- Raf1 (Raf1 proto-oncogene, serine/threonine kinase): Y341 GQRDssyyWEIEASE (in vivo)
- Rhoa (ras homolog family member A): Y42 VPTVFENyVADIEVD in Ras (in vitro, human kinase)
- Robo3 (roundabout guidance receptor 3): Y1019 ASGEGPVySTIDPVG (in vivo)
- Rock2 (Rho-associated coiled-coil containing protein kinase 2): Y722 LADKNKIyEsIEEAK (in vitro, human kinase); Y722 LADKNKIyEsIEEAK (in vivo)
- Sh3pxd2a (SH3 and PX domains 2A): Y619 ALEEETIyENEGFRP (in vivo, human kinase); Y557 VKyEEPEyDVPAFGF (in vivo, human kinase)
- Sorbs1 (sorbin and SH3 domain containing 1): Y326 RAEPKSIyEYQPGKS (in vivo, human kinase); Y360 SEPPGYIySSNFHAV (in vivo, human kinase)
- Spry2 (sprouty RTK signaling antagonist 2): Y55 AIRNTNEyTEGPTVV (in vivo)
- Src (src proto-oncogene, non-receptor tyrosine kinase): Y424 RLIEDNEytARQGAK in PK_Tyr_Ser-Thr (in vitro, human kinase); Y424 RLIEDNEytARQGAK in PK_Tyr_Ser-Thr (in vitro)
- Stat3 (signal transducer and activator of transcription 3): Y705 DPGsAAPyLktkFIC (in vivo)
- Stk4 (serine/threonine kinase 4): Y433 KIPQDGDyEFLKsWT in Mst1_SARAH (in vivo and in vitro, human kinase)
- Stxbp1 (syntaxin binding protein 1): Y473 ERISEQTyQLSRWtP in Sec1 (in vitro, human kinase); Y473 ERISEQTyQLSRWtP in Sec1 (in vitro)
- Tiam1 (T cell lymphoma invasion and metastasis 1): Y384 DRARQGVyENFRREL (in vivo and in vitro, human kinase)
- Tlr2 (toll-like receptor 2): Y647 CYDAFVSySEQDSHW in TIR (in vivo, human kinase)
- Tlr3 (toll-like receptor 3): Y760 EQFEYTAyIIHAHkD in TIR (in vitro, human kinase); Y760 EQFEYTAyIIHAHkD in TIR (in vivo)
- Trip6 (thyroid hormone receptor interactor 6): Y55 PLPPEHCyQPPGVPE (in vivo and in vitro, human kinase); Y55 PLPPEHCyQPPGVPE (in vivo)
- Trpv4 (transient receptor potential cation channel, subfamily V, member 4): Y110 PMDSLFDyGTYRHHP (in vivo, human kinase); Y805 DPGKSEIyQYYGFSH (in vivo, human kinase)
- Ugcg (UDP-glucose ceramide glucosyltransferase): Y132 INNLMPAyEVAKYDL in Glyco_transf_21 (in vivo)
- Unc5c (unc-5 netrin receptor C): Y568 QGRVYEMyVTVHRKE in ZU5 (in vivo, human kinase)
- Vav1 (vav guanine nucleotide exchange factor 1): Y174 EAEGDEIyEDLMRLE (in vitro, human kinase)
- Vim (vimentin): Y61 sssPGGAyVtRssAV in Filament_head (in vivo); Y117 LNDRFANyIDkVRFL in Filament (in vivo); Y53 PstsRsLysssPGGA in Filament_head (in vivo)
- Wwtr1 (WW domain containing transcription regulator 1): Y316 sGLGLGCySVPTTPE (in vitro, human kinase)
- Ywhaz (tyrosine 3-monooxygenase/tryptophan 5-monooxygenase activation protein, zeta polypeptide): Y179 LNFSVFYyEILNSPE in 14-3-3 (in vitro, human kinase)
- Zdhhc3 (zinc finger, DHHC domain containing 3): Y297 GKADPyQyVV_____ (in vitro, human kinase); Y295 DQGKADPyQyVV___ (in vitro, human kinase); Y297 GKADPyQyVV_____ (in vivo); Y295 DQGKADPyQyVV___ (in vivo)
